Bound sulfur activates the nuclear factor erythroid related factor 2 (Nrf2) system through a structural change of Kelch-like ECH-associated protein 1 (Keap1) and promotion of the AKT/phosphoinositide 3-kinase (PI3K) signaling pathway
Sulfur Atom in its Bound State Is a Unique Element Involved in Physiological Functions in Mammals. Shin Koike, et al. Molecules. 2016 Dec;21(12):1753. PMC6273515, F3

Bound sulfur activates the nuclear factor erythroid related factor 2 (Nrf2) system through a structural change of Kelch-like ECH-associated protein 1 (Keap1) and promotion of the AKT/phosphoinositide 3-kinase (PI3K) signaling pathway. ARE: antioxidant response element; GSH: glutathione; HO-1: heme oxygenase 1.

Automatic matches of the figure's words to Homo sapiens gene names (unchecked): DAO, CBS, CAT
